# cellobiose degradation locus of Ruminiclostridium cellulolyticum (PUL0017)

Experimentally studied polysaccharide utilization locus (dbCAN-PUL).
Substrate: cellobiose
Direction: degradation
Organism: Ruminiclostridium cellulolyticum
Genome: NC_011898.1, 2466252-2481041
Loci: CCEL_RS10665-CCEL_RS10705 (Ccel_2108-Ccel_2116)
Evidence: qRT-PCR, Western Blot, isothermal titration calorimetry
PMID: 29093754
CAZyme families: GH94
Paper: A seven-gene cluster in Ruminiclostridium cellulolyticum is essential for signalization, uptake and catabolism of the degradation products of cellulose hydrolysis. 29093754, Biotechnol Biofuels. 2017 Oct 30;10:250. doi: 10.1186/s13068-017-0933-7. eCollection 2017.

BACKGROUND: Like a number of anaerobic and cellulolytic Gram-positive bacteria, the model microorganism Ruminiclostridium cellulolyticum produces extracellular multi-enzymatic complexes called cellulosomes, which efficiently degrade the crystalline cellulose. Action of the complexes on cellulose releases cellobiose and longer cellodextrins but to date, little is known about the transport and utilization of the produced cellodextrins in the bacterium. A better understanding of the uptake systems and fermentation of sugars derived from cellulose could have a major impact in the field of biofuels production. RESULTS: We characterized a putative ABC transporter devoted to cellodextrins uptake, and a cellobiose phosphorylase (CbpA) in R. cellulolyticum. The genes encoding the components of the ABC transporter (a binding protein CuaA and two integral membrane proteins) and CbpA are expressed as a polycistronic transcriptional unit induced in the presence of cellobiose. Upstream, another polycistronic transcriptional unit encodes a two-component system (sensor and regulator), and a second binding protein CuaD, and is constitutively expressed. The products might form a three-component system inducing the expression of cuaABC and cbpA since we showed that CuaR is able to recognize the region upstream of cuaA. Biochemical analysis showed that CbpA is a strict cellobiose phosphorylase inactive on longer cellodextrins; CuaA binds to all cellodextrins (G2-G5) tested, whereas CuaD is specific to cellobiose and presents a higher affinity to this sugar. This results are in agreement with their function in transport and signalization, respectively. Characterization of a cuaD mutant, and its derivatives, indicated that the ABC transporter and CbpA are essential for growth on cellobiose and cellulose. CONCLUSIONS: For the first time in a Gram-positive strain, we identified a three-component system and a conjugated ABC transporter/cellobiose phosphorylase system which was shown to be essential for the growth of the model cellulolytic bacterium R. cellulolyticum on cellobiose and cellulose. This efficient and energy-saving system of transport and phosphorolysis appears to be the major cellobiose utilization pathway in R. cellulolyticum, and seems well adapted to cellulolytic life-style strain. It represents a new way to enable engineered strains to utilize cellodextrins for the production of biofuels or chemicals of interest from cellulose.

Genes in order:

CCEL_RS10665 (tnpA), 1-456 (-): IS200/IS605 family transposase
CCEL_RS10670, 718-3153 (-): CAZyme, GH94
CCEL_RS10675, 3888-4715 (-): transporter, TC 3.A.1.1.34
CCEL_RS10680, 4702-5622 (-): transporter, TC 3.A.1.1.34
CCEL_RS10685, 5729-7078 (-): signal transduction protein, SBP_bac_1
CCEL_RS10690, 7414-9030 (-): transcription factor, HTH_AraC,HTH_AraC,DBD-SUPERFAMILY + 0036286,DBD-SUPERFAMILY + 0035607
CCEL_RS10695, 9008-10891 (-): transporter, TC 8.A.59.2.1
CCEL_RS10700, 10946-12244 (-): signal transduction protein, SBP_bac_1
CCEL_RS10705, 12445-14790 (-): transporter, TC 3.A.9.1.2